# C1c-C1y:C5a+*-*+O2x:C1c+O1a-C1y+O1a; O1a-O2x:*-C1y:C1c-C1y
KEGG reaction class RC00571 (atom-type changes at the reaction centre, the different atoms and the matched atoms)

Substrate-product pairs
D-Ribose 5-phosphate / 1-Deoxy-D-altro-heptulose 7-phosphate
D-Ribose 5-phosphate / Sedoheptulose 7-phosphate

Reactions
Sedoheptulose 7-phosphate + D-Glyceraldehyde 3-phosphate <=> D-Ribose 5-phosphate + D-Xylulose 5-phosphate (R01641)
Acetoin + D-Ribose 5-phosphate <=> Acetaldehyde + 1-Deoxy-D-altro-heptulose 7-phosphate (R02345)
Aminofructose 6-phosphate + D-Ribose 5-phosphate <=> Iminoerythrose 4-phosphate + Sedoheptulose 7-phosphate (R06590)
Sedoheptulose 7-phosphate + Thiamin diphosphate <=> alpha,beta-Dihydroxyethyl-TPP + D-Ribose 5-phosphate (R06863)

Pathways
Pentose phosphate pathway (rn00030)
Carbon fixation by Calvin cycle (rn00710)
Metabolic pathways (rn01100)
Biosynthesis of secondary metabolites (rn01110)
Microbial metabolism in diverse environments (rn01120)
Carbon metabolism (rn01200)
Biosynthesis of amino acids (rn01230)

Orthologs
transketolase [EC:2.2.1.1] (K00615)
